Nicotine degradation in Pseudomonas putida (strain DSM 28022 / S16)

Class: Alkaloid degradation

Member: 6-hydroxy-3-succinoylpyridine 3-monooxygenase HspA, gene hspA, UniProt B1N1A2, EC 1.14.13.163
  4-(6-hydroxypyridin-3-yl)-4-oxobutanoate + 2 NADH + O2 + 2 H(+) = 2,5-dihydroxypyridine + succinate semialdehyde + 2 NAD(+) + H2O [RHEA:33927] PMID:18203859
  Evidence for the pathway: curator inference (PMID:18203859)
Member: 6-hydroxy-3-succinoylpyridine 3-monooxygenase HspB, gene hspB, UniProt F8G0M4, EC 1.14.13.163
  4-(6-hydroxypyridin-3-yl)-4-oxobutanoate + 2 NADH + O2 + 2 H(+) = 2,5-dihydroxypyridine + succinate semialdehyde + 2 NAD(+) + H2O [RHEA:33927] PMID:21949128
  Cofactors: FAD
  Regulation: Inhibited by Cu(2+) and Zn(2+).
  Evidence for the pathway: curator inference (PMID:21949128)
Member: Nicotine dehydrogenase, gene nicA2, UniProt F8G0P2, EC 1.4.2.2
  (S)-nicotine + 2 Fe(III)-[cytochrome c] => N-methylmyosmine + 2 Fe(II)-[cytochrome c] + 2 H(+) [RHEA:73655] PMID:33432238
  Cofactors: FAD
  Regulation: The catalytic rate is not significantly affected by pH.
  Location: Periplasm
  Function: Involved in nicotine degradation (PubMed:24204321, PubMed:26237398, PubMed:29812904, PubMed:33432238). Catalyzes the conversion of nicotine to N-methylmyosmine (PubMed:24204321, PubMed:29812904, PubMed:33432238, PubMed:33464876). N-methylmyosmine undergoes spontaneous hydrolysis to form pseudooxynicotine (PN) (PubMed:24204321). S-nicotine is the optimal substrate (PubMed:29812904). Has lower activity with some nicotine analogs, but shows no activity towards neurotransmitters, including serotonin, dopamine, and norepinephrine, nicotine metabolites and common neuroactive drugs (PubMed:29812904). The enzyme is stereospecific with poor activity with (R)-nicotine as the substrate (PubMed:29812904). The c-type cytochrome protein CycN is the physiological electron acceptor (PubMed:33432238). O(2) is a poor electron acceptor (PubMed:33432238, PubMed:33464876).
  Evidence for the pathway: experimental (PMID:24204321)
Member: Pseudooxynicotine dehydrogenase, gene pnao, UniProt F8G0P1, EC 1.4.2.3
  pseudooxynicotine + 2 Fe(III)-[cytochrome c] + H2O => 4-oxo-4-(pyridin-3-yl)butanal + methylamine + 2 Fe(II)-[cytochrome c] + 2 H(+) [RHEA:75351] PMID:35835223
  Cofactors: FAD
  Regulation: Strongly inhibited by Na(2)MoO(4) and FeCl(3) (PubMed:26634650). Activity is nearly twice as high in the presence of Na(2)WO(4) (PubMed:26634650).
  Location: Periplasm
  Evidence for the pathway: experimental (PMID:24204321)
